hsa-miR-485-5p
Mus musculus, miRTarBase

Content: experimentally tested microRNA to target interactions; genes are those of the organism named

Weak evidence from HITS-CLIP聽, PMID 24038734 (3):
Tnfrsf10b, Lmtk2, Cd99
